C1a-C1b:*-C6a:C1y-C5a; C1y-C5a:C1y+*-*+S2a:C1a+O7x-C1b+O5a; O7x-O5a:C7x-*:C1y-C5a
KEGG reaction class RC02918 (atom-type changes at the reaction centre, the different atoms and the matched atoms)

Substrate-product pairs
Malonyl-CoA / 8,8a-Deoxyoleandolide

Reactions
Malonyl-CoA + 6 Methylmalonyl-CoA + 6 NADPH + 6 H+ <=> 8,8a-Deoxyoleandolide + 7 CoA + 7 CO2 + H2O + 6 NADP+ (R06453)

Pathways
Biosynthesis of 12-, 14- and 16-membered macrolides (rn00522)
Metabolic pathways (rn01100)
Biosynthesis of secondary metabolites (rn01110)

Orthologs
8,8a-deoxyoleandolide synthase 1 (K16007)
8,8a-deoxyoleandolide synthase 2 (K24565)
8,8a-deoxyoleandolide synthase 3 (K24566)
